A human disease entry

Genes:
* GJB2 (gap junction protein beta 2)
* (variant form) LORICRIN (loricrin cornified envelope precursor protein)

Pathways:
* Cornified envelope formation (hsa04382)

Networks:
* Cornified envelope formation (nt06545)

This disease is Vohwinkel syndrome.
KEGG disease H00714
Category: Congenital malformation

Vohwinkel syndrome is a diffuse palmoplantar keratoderma associated with sensorineural deafness. One of the identifiable characteristics of the disorder is the constriction bands of the digits, leading to autoamputation (pseudoainhum). Vohwinkel syndrome is caused by GJB2 mutations, and its variant that is linked to loricrin also has a feature of ichthyosis.

Subgroups:
* Vohwinkel syndrome, variant form

Classification:
* Human diseases in ICD-11 classification > 14 Diseases of the skin > Genetic or developmental disorders affecting the skin > EC20  Genetic disorders of keratinisation
* Pathway-based classification of diseases > Cellular processes > nt06545  Cornified envelope formation

Cross-references:
* ICD-11: EC20.30
* MeSH: C536457 C565826
* OMIM: 124500 604117

References:
* Lee JR and White TW. Connexin-26 mutations in deafness and skin disease. Expert Rev Mol Med 11:e35 (2009) PMID:19939300 [GJB2]
* Maestrini E et al. A missense mutation in connexin26, D66H, causes mutilating keratoderma with sensorineural deafness (Vohwinkel's syndrome) in three unrelated families. Hum Mol Genet 8:1237-43 (1999) PMID:10369869 [GJB2]
* Korge BP et al. Loricrin mutation in Vohwinkel's keratoderma is unique to the variant with ichthyosis. J Invest Dermatol 109:604-10 (1997) PMID:9326398 [Loricrin]
* Ishida-Yamamoto A. Loricrin keratoderma: a novel disease entity characterized by nuclear accumulation of mutant loricrin. J Dermatol Sci 31:3-8 (2003) PMID:12615358 [Loricrin]
